Organism: Streptococcus pyogenes serotype M49 (strain NZ131)

Sub-pathway: S-adenosyl-L-methionine from L-methionine
Step 1 of 1: S-adenosylmethionine synthase, gene metK (Spy49_1083c), UniProt B5XM14, EC 2.5.1.6
  L-methionine + ATP + H2O = S-adenosyl-L-methionine + phosphate + diphosphate [RHEA:21080]
  Cofactors: Mg(2+), K(+)
  Location: Cytoplasm
  Function: Catalyzes the formation of S-adenosylmethionine (AdoMet) from methionine and ATP. The overall synthetic reaction is composed of two sequential steps, AdoMet formation and the subsequent tripolyphosphate hydrolysis which occurs prior to release of AdoMet from the enzyme.
  Evidence for the pathway: by sequence model

Pathway: S-adenosyl-L-methionine biosynthesis (amino-acid biosynthesis) in Streptococcus pyogenes serotype M49 (strain NZ131).
